# Atabecestat (USAN/INN)
KEGG drug D11456

## Properties
* Formula: C18H14FN5OS
* Exact mass: 367.0903
* Mol weight: 367.40

## Efficacy
* Dementia therapeutic agent, beta-Secretase inhibitor

## Targets
* BACE1

## Pathways of the targets
* Alzheimer disease (hsa05010)

## Classification
* Target-based classification of drugs > Peptidases and inhibitors > Aspartic peptidases > Pepsin family > BACE1

## Comment
* Treatment of Alzheimer's disease (AD)

## Cross-references
* CAS: 1200493-78-2
* PubChem: 384585433
* PDB-CCD: H3C[PDBj]
